EC 3.4.24.74: fragilysin

Other names: Bacteroides fragilis enterotoxin
Class: Hydrolases (EC 3.-.-.-) > Acting on peptide bonds (peptidases) (EC 3.4.-.-) > Metalloendopeptidases (EC 3.4.24.-)
Reaction catalysed:
- Broad proteolytic specificity, bonds hydrolyzed includes -Gly-|-Leu-, -Met-|-Leu-, -Phe-|-Leu-, -Cys-|-Leu-, -Leu-|-Gly-
Comments:
- Thought to be a cause of diarrhea.
- Hydrolyzes extracellular matrix proteins, and disrupts tight junctions of intstinal cells.
- Also degrades intracellular, cytoskeletal proteins actin, myosin and others.
- Belongs to peptidase family M10.
Cofactors recorded on its proteins: Zn(2+) (1)

Swiss-Prot proteins (1 in 1 organisms):
- Bacteroides fragilis: btfP (P54355)
